smyd3 (ZFIN:ZDB-GENE-051120-138)
Organism: Danio rerio
Type: Gene Ontology causal activity model

Annotated activities:
- smyd3 acts causally upstream of or within skeletal muscle organ development [mutant phenotype: PMID 21887258]
- smyd3 acts causally upstream of or within heart morphogenesis [mutant phenotype: PMID 25997738]
- smyd3 acts causally upstream of or within heart development [mutant phenotype: PMID 21887258]